Pathway: UDP-N-acetyl-alpha-D-glucosamine biosynthesis
Organism: Marinobacter nauticus (strain ATCC 700491 / DSM 11845 / VT8) (Marinobacter aquaeolei)

Class: Nucleotide-sugar biosynthesis

Sub-pathway: N-acetyl-alpha-D-glucosamine 1-phosphate from alpha-D-glucosamine 6-phosphate (route II)
Step 2 of 2: Bifunctional protein GlmU, gene glmU (Maqu_3873), UniProt A1U7H2, EC 2.7.7.23, 2.3.1.157
  alpha-D-glucosamine 1-phosphate + acetyl-CoA = N-acetyl-alpha-D-glucosamine 1-phosphate + CoA + H(+) [RHEA:13725]
  N-acetyl-alpha-D-glucosamine 1-phosphate + UTP + H(+) = UDP-N-acetyl-alpha-D-glucosamine + diphosphate [RHEA:13509]
  Cofactors: Mg(2+)
  Location: Cytoplasm
  Function: Catalyzes the last two sequential reactions in the de novo biosynthetic pathway for UDP-N-acetylglucosamine (UDP-GlcNAc). The C-terminal domain catalyzes the transfer of acetyl group from acetyl coenzyme A to glucosamine-1-phosphate (GlcN-1-P) to produce N-acetylglucosamine-1-phosphate (GlcNAc-1-P), which is converted into UDP-GlcNAc by the transfer of uridine 5-monophosphate (from uridine 5-triphosphate), a reaction catalyzed by the N-terminal domain.
  Evidence for the pathway: by sequence model

Sub-pathway: UDP-N-acetyl-alpha-D-glucosamine from N-acetyl-alpha-D-glucosamine 1-phosphate
Step 1 of 1: Bifunctional protein GlmU, gene glmU (Maqu_3873), UniProt A1U7H2, EC 2.7.7.23, 2.3.1.157
  alpha-D-glucosamine 1-phosphate + acetyl-CoA = N-acetyl-alpha-D-glucosamine 1-phosphate + CoA + H(+) [RHEA:13725]
  N-acetyl-alpha-D-glucosamine 1-phosphate + UTP + H(+) = UDP-N-acetyl-alpha-D-glucosamine + diphosphate [RHEA:13509]
  Cofactors: Mg(2+)
  Location: Cytoplasm
  Function: Catalyzes the last two sequential reactions in the de novo biosynthetic pathway for UDP-N-acetylglucosamine (UDP-GlcNAc). The C-terminal domain catalyzes the transfer of acetyl group from acetyl coenzyme A to glucosamine-1-phosphate (GlcN-1-P) to produce N-acetylglucosamine-1-phosphate (GlcNAc-1-P), which is converted into UDP-GlcNAc by the transfer of uridine 5-monophosphate (from uridine 5-triphosphate), a reaction catalyzed by the N-terminal domain.
  Evidence for the pathway: by sequence model
